Tubulin beta-2B chain (gene TUBB2B, UniProt Q9BVA1, HMDBP08603, locus 6p25)

Organism: Homo sapiens
Location: Cytoplasmic
General function: Involved in structural molecule activity
Specific function: Tubulin is the major constituent of microtubules. It binds two moles of GTP, one at an exchangeable site on the beta chain and one at a non-exchangeable site on the alpha-chain. TUBB2B is implicated in neuronal migration
Domains: Tubulin (PF00091), Tubulin_C (PF03953)

Associated metabolites
Guanosine triphosphate

Gene Ontology
Component: protein complex; macromolecular complex; microtubule
Function: structural molecule activity; gtpase activity; guanyl nucleotide binding; gtp binding; guanyl ribonucleotide binding; binding; nucleoside-triphosphatase activity; nucleotide binding; catalytic activity; pyrophosphatase activity; hydrolase activity, acting on acid anhydrides, in phosphorus-containing anhydrides; hydrolase activity, acting on acid anhydrides; hydrolase activity; purine nucleotide binding
Process: macromolecular complex assembly; cellular protein complex assembly; microtubule-based process; microtubule-based movement; cellular process; protein polymerization; cellular component assembly; cellular component organization; cellular component organization or biogenesis; protein complex assembly

References
PMID 14574404, PMID 14702039, PMID 15489334, PMID 19524510, PMID 19465910